ILVBL (Homo sapiens): relations recorded in Comparative Toxicogenomics Database
Pathway Commons computed the links between genes from records about chemicals. Many just mean that two genes share a chemical or a treatment in the cited papers.

ILVBL has its expression controlled by FGF2 [PMID 37664457]; PPARA [PMID 19710929].
ILVBL is affected by 17beta-estradiol [PMID 19167446]; 4,4'-sulfonyldiphenol [PMID 34186270]; Bisphenol B [PMID 34186270]; Enterolactone [PMID 19167446]; Lactic Acid [PMID 30851411]; Resveratrol [PMID 19167446]; acrolein [PMID 32699268]; acrylamide [PMID 32763439]; alpha-pinene [PMID 32699268]; arachidonic acid [PMID 16704987]; benzo[e]pyrene [PMID 30157460]; beta-naphthoflavone [PMID 32858204]; bisphenol A [PMID 34186270]; bisphenol F [PMID 34186270]; cadmium atom [PMID 35301059]; cobalt dichloride [PMID 19376846]; copper(II) sulfate [PMID 19549813]; coumestrol [PMID 19167446]; crocidolite asbestos [PMID 29523930]; hydrogen peroxide [PMID 18951874]; ivermectin [PMID 32959892]; methapyrilene [PMID 30157460]; ozone [PMID 32699268]; pirinixic acid [PMID 19710929]; tert-butyl hydroperoxide [PMID 15336504].
ILVBL is affected by triacsin C [PMID 16704987]; tunicamycin [PMID 29453283]; valproic acid [PMID 25979313]; volatile organic compound [PMID 32699268].